Organism: Bradyrhizobium sp. (strain BTAi1 / ATCC BAA-1182)

Member: Thymidylate synthase, gene thyA (BBta_6100), UniProt A5EPD3, EC 2.1.1.45
  dUMP + (6R)-5,10-methylene-5,6,7,8-tetrahydrofolate = 7,8-dihydrofolate + dTMP [RHEA:12104]
  Location: Cytoplasm
  Function: Catalyzes the reductive methylation of 2'-deoxyuridine-5'-monophosphate (dUMP) to 2'-deoxythymidine-5'-monophosphate (dTMP) while utilizing 5,10-methylenetetrahydrofolate (mTHF) as the methyl donor and reductant in the reaction, yielding dihydrofolate (DHF) as a by-product. This enzymatic reaction provides an intracellular de novo source of dTMP, an essential precursor for DNA biosynthesis.
  Evidence for the pathway: by sequence model

Pathway: dTTP biosynthesis (pyrimidine metabolism) in Bradyrhizobium sp. (strain BTAi1 / ATCC BAA-1182).
